MNXR189564: CDP-Diacylglycerol pyrophostatase (Saureus)

Reaction: 50 CMP (MNXM1103302) + Phosphatidate (Saureus) (MNXM91010) = CDPdiacylglycerol (Saureus) (MNXM90614) + 50 H2O (WATER)
Not balanced or not checked.
Compounds:
- CMP (MNXM1103302; chebi:60377), C9H12N3O8P, charge -2, SMILES NC1=NC(=O)N([C@@H]2O[C@H](COP(=O)([O-])[O-])[C@@H](O)[C@H]2O)C=C1
- Phosphatidate (Saureus) (MNXM91010; biggM:pa_SA)
- CDPdiacylglycerol (Saureus) (MNXM90614; biggM:cdpdag_SA)
- H2O (WATER; mnx:WATER), H2O, charge 0, SMILES [H]O[H]

The same reaction in each source database:
- BiGG CDAPPA_SA (CDP-Diacylglycerol pyrophostatase (Saureus)): CMP C9H12N3O8P + 2 H+ + 0.02 Phosphatidate (Saureus) = H2O H2O + 0.02 CDPdiacylglycerol (Saureus)
- ModelSEED rxn10854 (CDP-Diacylglycerol pyrophostatase (Saureus); CDAPPA_SA): H2O + 0.02 CDPdiacylglycerol (Saureus) = CMP + 2 H+ + 0.02 phosphatidate (Saureus)
